HHEX (hematopoietically expressed homeobox)
Homo sapiens, PhosphoSitePlus regulatory sites

Protein type: DNA-binding; Transcription factor
UniProt: Q03014

Modified sites with a known effect (2):
- S163 phosphorylation: FETQKYLsPPERKRL | domain Homeodomain | function: molecular association, regulation | process: transcription, induced | other binding: DNA (induced) | PMID 19324893
- S177 phosphorylation: LAKMLQLsERQVKTW | domain Homeodomain | function: molecular association, regulation | process: transcription, induced | other binding: DNA (induced) | PMID 19324893
